RHEA:74919: a (2E)-2-fatty-enoyl-AMP + holo-[ACP] = a (2E)-enoyl-[ACP] + AMP + H(+)

Left side:
- a (2E)-2-fatty-enoyl-AMP [(2E)-2-fatty-enoyladenylate(1−)]: CHEBI:194106; formula C13H14N5O8PR, charge -1; SMILES */C=C/C(=O)OP(=O)([O-])OC[C@H]1O[C@@H](n2cnc3c(N)ncnc32)[C@H](O)[C@@H]1O
- holo-[ACP]: GENERIC:9685; reactive part O-(pantetheine-4'-phosphoryl)-L-serine residue (CHEBI:64479)
Right side:
- a (2E)-enoyl-[ACP]: GENERIC:9925; reactive part O-(S-(2E)-enoylpantetheine-4'-phosphoryl)-L-serine residue (CHEBI:78784)
- AMP [adenosine 5'-monophosphate(2−)]: CHEBI:456215; formula C10H12N5O7P, charge -2; SMILES Nc1ncnc2c1ncn2[C@@H]1O[C@H](COP(=O)([O-])[O-])[C@@H](O)[C@H]1O
- H(+) [hydron]: CHEBI:15378; formula H, charge 1; SMILES [H+]
Reaction SMILES (left to right): */C=C/C(=O)OP(=O)([O-])OC[C@H]1O[C@@H](N2C=NC3=C2N=CN=C3N)[C@H](O)[C@@H]1O.*N[C@@H](COP(=O)([O-])OCC(C)(C)[C@@H](O)C(=O)NCCC(=O)NCCS)C(*)=O>>*/C=C/C(=O)SCCNC(=O)CCNC(=O)[C@H](O)C(C)(C)COP(=O)([O-])OC[C@H](N*)C(*)=O.NC1=NC=NC2=C1N=CN2[C@@H]1O[C@H](COP(=O)([O-])[O-])[C@@H](O)[C@H]1O.[H+]
Status: approved, chemically balanced.
Cross-references: MetaCyc RXN-23244
Comment: RHEA:74919 part of RHEA:74911
General form of 1 reaction(s):
- (2E)-but-2-enoyl-AMP + holo-[ACP] = (2E)-butenoyl-[ACP] + AMP + H(+) (RHEA:74907)

Enzymes curated in Swiss-Prot (4 proteins, 4 organisms):
- Mycobacterium marinum (strain ATCC BAA-535 / M): mmaC, Fatty acid--[acyl-carrier-protein] ligase MmaC (B2HKM1; physiological direction left-to-right; curator inference; PMID:28634299)
- Mycobacterium tuberculosis (strain ATCC 25618 / H37Rv): fadD10, Medium/long-chain-fatty-acid--[acyl-carrier-protein] ligase FadD10 (P9WQ55; physiological direction left-to-right; by similarity)
- Mycobacterium tuberculosis (strain CDC 1551 / Oshkosh): fadD10, Medium/long-chain-fatty-acid--[acyl-carrier-protein] ligase FadD10 (P9WQ54; physiological direction left-to-right; by similarity)
- Streptomyces coeruleorubidus: scoC, Fatty acid--[acyl-carrier-protein] ligase ScoC (P0DX14; physiological direction left-to-right; curator inference; PMID:28634299)

Literature: PMID:28634299
